Lysine Metabolism in an organism that the file does not name
Subsystem of OptFlux repository model iCce806, a genome-scale metabolic model of an organism that the file does not name. It holds 9 reactions and 9 genes.

1. LL diaminopimelate aminotransferase (r_DAPAT), EC 2.3.1.86
   LL 2 6 Diaminoheptanedioate + 2 Oxoglutarate ⇌ L Glutamate + H2O + H+ + 2 3 4 5 Tetrahydrodipicolinate  (cytosol)
   Genes: cce_2605

2. diaminopimelate_epimerase (r_DAPE), EC 5.1.1.7
   LL 2 6 Diaminoheptanedioate ⇌ meso 2 6 Diaminoheptanedioate  (cytosol)
   Genes: cce_4146

3. diaminopimelate_decarboxylase (r_DAPDC), EC 4.1.1.20
   meso 2 6 Diaminoheptanedioate + H+ → CO2 + L Lysine  (cytosol)
   Genes: cce_1351

4. lysine_decarboxylase (r_LYSDC), EC 4.1.1.18
   H+ + L Lysine → 1 5 Diaminopentane + CO2  (cytosol)
   Genes: cce_4417

5. Lysyl tRNA synthetase (r_LYSTRS), EC 6.1.1.6
   ATP + L Lysine + tRNALys HOX → AMP + L Lysine tRNA Lys + Diphosphate  (cytosol)
   Genes: cce_3462

6. UDP N acetylmuramoyl L alanyl D glutamyl meso 2 6 diaminopimelate synthetase (r_UAAGDS), EC 6.3.2.13
   meso 2 6 Diaminoheptanedioate + ATP + UDP N acetylmuramoyl L alanyl D glutamate → ADP + H+ + Phosphate + UDP N acetylmuramoyl L alanyl D gamma glutamyl meso 2 6 diaminopimelate  (cytosol)
   Genes: cce_0818

7. UDP N acetylmuramoyl L alanyl D glutamyl meso 2 6 diaminopimeloyl D alanyl D alanine synthetase (r_UGMDDS), EC 6.3.2.15
   D Alanyl D alanine + ATP + UDP N acetylmuramoyl L alanyl D gamma glutamyl meso 2 6 diaminopimelate → ADP + H+ + Phosphate + UDP N acetylmuramoyl L alanyl D glutamyl meso 2 6 diaminopimeloyl D alanyl D alanine  (cytosol)
   Genes: cce_4424

8. dihydrodipicolinate_synthase (r_DHDPS), EC 4.2.1.52
   L Aspartate 4 semialdehyde + Pyruvate → 2 3 Dihydrodipicolinate + 2 H2O + H+  (cytosol)
   Genes: cce_0294

9. dihydrodipicolinate reductase NADPH (r_DHDPRY), EC 1.3.1.26
   2 3 Dihydrodipicolinate + H+ + Nicotinamide adenine dinucleotide phosphate reduced → Nicotinamide adenine dinucleotide phosphate + 2 3 4 5 Tetrahydrodipicolinate  (cytosol)
   Genes: cce_2936

Genes: cce_2605, cce_1351, cce_4146, cce_2936, cce_0294, cce_4417, cce_3462, cce_0818, cce_4424